CDP-2,3-bis-O-(geranylgeranyl)-sn-glycerol + 8 AH2 = CDP-2,3-bis-O-(phytanyl)-sn-glycerol + 8 A
Rhea reaction RHEA:84207

Left side:
- CDP-2,3-bis-O-(geranylgeranyl)-sn-glycerol [CDP-2,3-bis-O-(geranylgeranyl)-sn-glycerol(2−)]: CHEBI:58838; formula C52H83N3O13P2, charge -2; SMILES CC(C)=CCC/C(C)=C/CC/C(C)=C/CC/C(C)=C/COC[C@@H](COP(=O)([O-])OP(=O)([O-])OC[C@H]1O[C@@H](n2ccc(N)nc2=O)[C@H](O)[C@@H]1O)OC/C=C(\C)CC/C=C(\C)CC/C=C(\C)CCC=C(C)C
- 8 x AH2 [hydrogen donor]: CHEBI:17499; formula H2R, charge 0; SMILES [H]*[H]
Right side:
- CDP-2,3-bis-O-(phytanyl)-sn-glycerol [CDP-2,3-bis-O-(phytanyl)-sn-glycerol(2−)]: CHEBI:74004; formula C52H99N3O13P2, charge -2; SMILES CC(C)CCC[C@@H](C)CCC[C@@H](C)CCC[C@@H](C)CCOC[C@@H](COP(=O)([O-])OP(=O)([O-])OC[C@H]1O[C@@H](n2ccc(N)nc2=O)[C@H](O)[C@@H]1O)OCC[C@H](C)CCC[C@H](C)CCC[C@H](C)CCCC(C)C
- 8 x A [hydrogen acceptor]: CHEBI:13193; formula R, charge 0; SMILES *
Reaction SMILES (left to right): CC(C)=CCC/C(C)=C/CC/C(C)=C/CC/C(C)=C/COC[C@@H](COP(=O)([O-])OP(=O)([O-])OC[C@H]1O[C@@H](N2C=CC(N)=NC2=O)[C@H](O)[C@@H]1O)OC/C=C(\C)CC/C=C(\C)CC/C=C(\C)CCC=C(C)C.[H]*[H].[H]*[H].[H]*[H].[H]*[H].[H]*[H].[H]*[H].[H]*[H].[H]*[H]>>CC(C)CCC[C@@H](C)CCC[C@@H](C)CCC[C@@H](C)CCOC[C@@H](COP(=O)([O-])OP(=O)([O-])OC[C@H]1O[C@@H](N2C=CC(N)=NC2=O)[C@H](O)[C@@H]1O)OCC[C@H](C)CCC[C@H](C)CCC[C@H](C)CCCC(C)C.*.*.*.*.*.*.*.*
Status: preliminary, chemically balanced.
Comment: The starting substrate must undergo hydrogenation 8 times where, at each ensuing stage, the substrate is different (with addition of two hydrogens) from the previous cycle (substrate recycling). It remains to be addressed whether the double bonds are hydrogenated randomly or in a certain order (PMID:20869368). Here we represent the global reaction, no particular order is specified.
Specific form of: a 2,3-bis-O-phytanyl-sn-glycerol 1-phospholipid + 8 A = a 2,3-bis-O-(geranylgeranyl)-sn-glycerol 1-phospholipid + 8 AH2 (RHEA:64376)

Enzymes curated in Swiss-Prot (37 proteins, 32 organisms):
- Archaeoglobus fulgidus (strain ATCC 49558 / DSM 4304 / JCM 9628 / NBRC 100126 / VC-16): AF_0464, Digeranylgeranylglycerophospholipid reductase (O29786; physiological direction left-to-right; by sequence model)
- Haloferax volcanii (strain ATCC 29605 / DSM 3757 / JCM 8879 / NBRC 14742 / NCIMB 2012 / VKM B-1768 / DS2) (Halobacterium volcanii): HVO_1799, Digeranylgeranylglycerophospholipid reductase (D4GSC3; physiological direction left-to-right; curator inference)
- Methanobrevibacter smithii (strain ATCC 35061 / DSM 861 / OCM 144 / PS): Msm_1701, Digeranylgeranylglycerophospholipid reductase (A5UNX8; physiological direction left-to-right; by sequence model)
- Methanocaldococcus jannaschii (strain ATCC 43067 / DSM 2661 / JAL-1 / JCM 10045 / NBRC 100440) (Methanococcus jannaschii): MJ0532, Digeranylgeranylglycerophospholipid reductase (Q57952; physiological direction left-to-right; by sequence model)
- Methanocella arvoryzae (strain DSM 22066 / NBRC 105507 / MRE50): UNCMA_10520, Digeranylgeranylglycerophospholipid reductase (Q0W349; physiological direction left-to-right; by sequence model)
- Methanococcoides burtonii (strain DSM 6242 / NBRC 107633 / OCM 468 / ACE-M): Mbur_1308, Digeranylgeranylglycerophospholipid reductase 2 (Q12WF0; physiological direction left-to-right; by sequence model); Mbur_0369, Digeranylgeranylglycerophospholipid reductase 1 (Q12YW2; physiological direction left-to-right; by sequence model)
- Methanococcus aeolicus (strain ATCC BAA-1280 / DSM 17508 / OCM 812 / Nankai-3): Maeo_1307, Digeranylgeranylglycerophospholipid reductase (A6UWL1; physiological direction left-to-right; by sequence model)
- Methanococcus maripaludis (strain C5 / ATCC BAA-1333): MmarC5_1250, Digeranylgeranylglycerophospholipid reductase (A4FZB4; physiological direction left-to-right; by sequence model)
- Methanococcus maripaludis (strain C6 / ATCC BAA-1332): MmarC6_0522, Digeranylgeranylglycerophospholipid reductase (A9A6R1; physiological direction left-to-right; by sequence model)
- Methanococcus maripaludis (strain C7 / ATCC BAA-1331): MmarC7_1386, Digeranylgeranylglycerophospholipid reductase (A6VJ23; physiological direction left-to-right; by sequence model)
- Methanococcus maripaludis (strain DSM 14266 / JCM 13030 / NBRC 101832 / S2 / LL): MMP0388, Digeranylgeranylglycerophospholipid reductase (Q6M083; physiological direction left-to-right; by sequence model)
- Methanococcus vannielii (strain ATCC 35089 / DSM 1224 / JCM 13029 / OCM 148 / SB): Mevan_1375, Digeranylgeranylglycerophospholipid reductase (A6US00; physiological direction left-to-right; by sequence model)
- Methanocorpusculum labreanum (strain ATCC 43576 / DSM 4855 / Z): Mlab_0431, Digeranylgeranylglycerophospholipid reductase (A2SQK1; physiological direction left-to-right; by sequence model)
- Methanoculleus marisnigri (strain ATCC 35101 / DSM 1498 / JR1): Memar_0506, Digeranylgeranylglycerophospholipid reductase (A3CST9; physiological direction left-to-right; by sequence model)
- Methanopyrus kandleri (strain AV19 / DSM 6324 / JCM 9639 / NBRC 100938): MK1645, Digeranylgeranylglycerophospholipid reductase 2 (Q8TUV8; physiological direction left-to-right; by sequence model); MK1443, Digeranylgeranylglycerophospholipid reductase 1 (Q8TVE9; physiological direction left-to-right; by sequence model)
- Methanoregula boonei (strain DSM 21154 / JCM 14090 / 6A8): Mboo_1945, Digeranylgeranylglycerophospholipid reductase (A7I9P9; physiological direction left-to-right; by sequence model)
- Methanosarcina acetivorans (strain ATCC 35395 / DSM 2834 / JCM 12185 / C2A): MA_1484, Digeranylgeranylglycerophospholipid reductase (Q8TQQ6; physiological direction left-to-right; by sequence model)
- Methanosarcina barkeri (strain Fusaro / DSM 804): Mbar_A3422, Digeranylgeranylglycerophospholipid reductase (Q465Z7; physiological direction left-to-right; by sequence model)
- Methanosarcina mazei (strain ATCC BAA-159 / DSM 3647 / Goe1 / Go1 / JCM 11833 / OCM 88) (Methanosarcina frisia): MM_2499, Digeranylgeranylglycerophospholipid reductase (Q8PU50; physiological direction left-to-right; by sequence model)
- Methanosphaera stadtmanae (strain ATCC 43021 / DSM 3091 / JCM 11832 / MCB-3): Msp_1307, Digeranylgeranylglycerophospholipid reductase 3 (Q2NER9; physiological direction left-to-right; by sequence model); Msp_1062, Digeranylgeranylglycerophospholipid reductase 2 (Q2NFF7; physiological direction left-to-right; by sequence model); Msp_0874, Digeranylgeranylglycerophospholipid reductase 1 (Q2NFZ1; physiological direction left-to-right; by sequence model)
- Methanosphaerula palustris (strain ATCC BAA-1556 / DSM 19958 / E1-9c): Mpal_0962, Digeranylgeranylglycerophospholipid reductase (B8GGQ9; physiological direction left-to-right; by sequence model)
- Methanospirillum hungatei JF-1 (strain ATCC 27890 / DSM 864 / NBRC 100397 / JF-1): Mhun_1123, Digeranylgeranylglycerophospholipid reductase (Q2FUA4; physiological direction left-to-right; by sequence model)
- Methanothermobacter thermautotrophicus (strain ATCC 29096 / DSM 1053 / JCM 10044 / NBRC 100330 / Delta H) (Methanobacterium thermoautotrophicum): MTH_277, Digeranylgeranylglycerophospholipid reductase 1 (O26377; physiological direction left-to-right; by sequence model); MTH_1718, Digeranylgeranylglycerophospholipid reductase 2 (O27753; physiological direction left-to-right; by sequence model)
- Methanothrix thermoacetophila (strain DSM 6194 / JCM 14653 / NBRC 101360 / PT) (Methanosaeta thermophila): Mthe_0044, Digeranylgeranylglycerophospholipid reductase (A0B573; physiological direction left-to-right; by sequence model)
- Picrophilus torridus (strain ATCC 700027 / DSM 9790 / JCM 10055 / NBRC 100828 / KAW 2/3): PTO0896, Digeranylgeranylglycerophospholipid reductase (Q6L0M1; physiological direction left-to-right; by sequence model)
- Pyrococcus abyssi (strain GE5 / Orsay): PYRAB01640, Digeranylgeranylglycerophospholipid reductase (Q9V2B0; physiological direction left-to-right; by sequence model)
- Pyrococcus furiosus (strain ATCC 43587 / DSM 3638 / JCM 8422 / Vc1): PF0097, Digeranylgeranylglycerophospholipid reductase (Q8U4J0; physiological direction left-to-right; by sequence model)
- Pyrococcus horikoshii (strain ATCC 700860 / DSM 12428 / JCM 9974 / NBRC 100139 / OT-3): PH0181, Digeranylgeranylglycerophospholipid reductase (O57920; physiological direction left-to-right; by sequence model)
- Thermococcus gammatolerans (strain DSM 15229 / JCM 11827 / EJ3): TGAM_1305, Digeranylgeranylglycerophospholipid reductase (C5A6E5; physiological direction left-to-right; by sequence model)
- Thermococcus kodakarensis (strain ATCC BAA-918 / JCM 12380 / KOD1) (Pyrococcus kodakaraensis (strain KOD1)): TK1088, Digeranylgeranylglycerophospholipid reductase (Q5JE27; physiological direction left-to-right; by sequence model)
- Thermoplasma acidophilum (strain ATCC 25905 / DSM 1728 / JCM 9062 / NBRC 15155 / AMRC-C165): Ta0516, Digeranylgeranylglycerophospholipid reductase (Q9HKS9; physiological direction left-to-right; curator inference)
- Thermoplasma volcanium (strain ATCC 51530 / DSM 4299 / JCM 9571 / NBRC 15438 / GSS1): TV1023, Digeranylgeranylglycerophospholipid reductase (Q979Y7; physiological direction left-to-right; by sequence model)

Literature: PMID:20869368
